Organism: Shewanella baltica (strain OS195)

Sub-pathway: alpha-ribazole from 5,6-dimethylbenzimidazole
Step 1 of 2: Nicotinate-nucleotide--dimethylbenzimidazole phosphoribosyltransferase, gene cobT (Sbal195_1011), UniProt A9L3D8, EC 2.4.2.21
  5,6-dimethylbenzimidazole + nicotinate beta-D-ribonucleotide = alpha-ribazole 5'-phosphate + nicotinate + H(+) [RHEA:11196]
  Evidence for the pathway: by sequence model

Pathway: alpha-ribazole biosynthesis (nucleoside biosynthesis) in Shewanella baltica (strain OS195).
